Organism: Ruegeria pomeroyi (strain ATCC 700808 / DSM 15171 / DSS-3) (Silicibacter pomeroyi)

Member: Flavin-dependent thymidylate synthase, gene thyX (SPO1273), UniProt Q5LTY7, EC 2.1.1.148
  dUMP + (6R)-5,10-methylene-5,6,7,8-tetrahydrofolate + NADPH + H(+) = dTMP + (6S)-5,6,7,8-tetrahydrofolate + NADP(+) [RHEA:29043]
  Cofactors: FAD
  Function: Catalyzes the reductive methylation of 2'-deoxyuridine-5'-monophosphate (dUMP) to 2'-deoxythymidine-5'-monophosphate (dTMP) while utilizing 5,10-methylenetetrahydrofolate (mTHF) as the methyl donor, and NADPH and FADH(2) as the reductant.
  Evidence for the pathway: by sequence model

Pathway: dTTP biosynthesis (pyrimidine metabolism) in Ruegeria pomeroyi (strain ATCC 700808 / DSM 15171 / DSS-3) (Silicibacter pomeroyi).
